Relations of Homo sapiens formaldehyde in Recon X, through Pathway Commons
The pairs below are inferred automatically from reactions and complexes. Any citations are for those, not for the pair itself.

formaldehyde is produced from 4,6,7-Trihydroxy-1,2,3,4-tetrahydroisoquinoline [PMID 8891913]; FAD [PMID 1123190, 10767172]; N,N-dimethylglycine [PMID 1123190, 10767172]; N-methyl-4,6,7-trihydroxy-1,2,3,4-tetrahydroisoquinoline [PMID 8891913]; S-(hydroxymethyl)glutathione(1-); S-formylglutathionate(1-) [PMID 4436331, 8460164]; diazepam [PMID 9586962]; hydrogen peroxide [PMID 10464338, 10777476, 14972011]; methanol [PMID 9806434, 10464338, 10777476, 11128434, 11762128, 12592711 and 1 more]; methylammonium [PMID 9131641, 11136547, 14715500]; norsalsolinol [PMID 8891913]; sarcosine [PMID 10642506].
formaldehyde is used to produce 4,6,7-Trihydroxy-1,2,3,4-tetrahydroisoquinoline [PMID 8891913]; N-methyl-4,6,7-trihydroxy-1,2,3,4-tetrahydroisoquinoline [PMID 8891913]; S-(hydroxymethyl)glutathione(1-); S-formylglutathionate(1-) [PMID 4436331, 8460164]; methanol [PMID 9806434, 11128434, 11762128, 12592711]; norsalsolinol [PMID 8891913].
formaldehyde reacts with adrenaline [PMID 8891913]; dopaminium(1+) [PMID 8891913]; glutathionate(1-) [PMID 4436331, 8460164]; noradrenaline [PMID 8891913]; serotonin(1+) [PMID 8891913]; tryptaminium [PMID 8891913].